# Tepotinib (USAN/INN)
KEGG drug D11717

Properties
- Formula: C29H28N6O2
- Exact mass: 492.2274
- Mol weight: 492.57

Efficacy
- Antineoplastic

Targets
- MET

Pathways of the targets
- Ras signaling pathway (hsa04014)
- PI3K-Akt signaling pathway (hsa04151)
- Pathways in cancer (hsa05200)

Metabolism
- Enzyme: CYP3A4, CYP2C8

Class
- Antineoplastic
- DG01918  Tyrosine kinase inhibitor
- DG01917  Receptor tyrosine kinase inhibitor
- Metabolizing enzyme substrate
- DG02918  CYP2C8 substrate
- DG01633  CYP3A/CYP3A4 substrate
- DG02913  CYP3A4 substrate

Classification
- Anatomical Therapeutic Chemical (ATC) classification > L ANTINEOPLASTIC AND IMMUNOMODULATING AGENTS > L01 ANTINEOPLASTIC AGENTS > L01E PROTEIN KINASE INHIBITORS > L01EP Cellular-mesenchymal-epithelial transition factor (c-MET) kinase inhibitors > L01EP02 Tepotinib
- Drug groups > Antineoplastic > DG01918  Tyrosine kinase inhibitor > DG01917  Receptor tyrosine kinase inhibitor > DG03087  Tepotinib
- Drug groups > Metabolizing enzyme substrate > DG02918  CYP2C8 substrate > DG03087  Tepotinib
- Drug groups > Metabolizing enzyme substrate > DG01633  CYP3A/CYP3A4 substrate > DG02913  CYP3A4 substrate > DG03087  Tepotinib
- Target-based classification of drugs > Protein kinases > Receptor tyrosine kinases (RTK) > MET family > MET
- Drug metabolizing enzymes and transporters [br08309.html] > Drug metabolizing enzymes

Comment
- ATC code: L01EP02
- Chemical structure group: DG03087
- Product (DG03087): D11073<JP/US>

Cross-references
- CAS: 1100598-32-0
- PubChem: 405226583
- PDB-CCD: 3E8[PDBj]
